DROSHA: pathway-derived functional interactions
Reactome functional interaction network. Organism: Homo sapiens.

DROSHA is acted on by [expression control] NFYA.
DROSHA is functionally linked, without direction, to [same complex, shared input] TP53.
DROSHA is functionally linked, without direction, to [same complex] DDX5, DGCR8.